A biochemical reaction

Equation
tRNA + Orthophosphate <=> tRNA + NDP

Compounds
- Orthophosphate (C00009, H3PO4)
- tRNA (C00066, C10H17O10PR2(C5H8O6PR)n)
- NDP (C00454, C5H11O10P2R)

Name of this reaction: tRNA:phosphate nucleotidyltransferase
KEGG reaction R07285

Enzymes
- tRNA nucleotidyltransferase (EC 2.7.7.56)

Cross-references
- RHEA: 10631
